EC 2.1.1.346: U6 snRNA m(6)A methyltransferase

Reaction catalysed:
- adenosine in U6 snRNA + S-adenosyl-L-methionine = N(6)-methyladenosine in U6 snRNA + S-adenosyl-L-homocysteine + H(+)
Comments:
- This enzyme, found in vertebrates, methylates a specific adenine in a hairpin structure of snRNA.
- The effects of the binding of the methyltransferase to its substrate is important for the regulation of the activity of an isoform of EC 2.5.1.6, that produces S-adenosyl-L-methionine.
- The enzyme also binds (and maybe methylates) the lncRNAs XIST and MALAT1 as well as a number of pre-mRNAs at specific positions often found in the intronic regions.
Class: Transferases (EC 2.-.-.-) > Transferring one-carbon groups (EC 2.1.-.-) > Methyltransferases (EC 2.1.1.-)
Rhea reactions: adenosine in U6 snRNA + S-adenosyl-L-methionine = N(6)-methyladenosine in U6 snRNA + S-adenosyl-L-homocysteine + H(+) (RHEA:52808)

Swiss-Prot proteins (11 in 11 organisms):
- Caenorhabditis briggsae: mett-10 (Q61J97)
- Caenorhabditis elegans: mett-10 (Q09357)
- Danio rerio (Zebrafish) (Brachydanio rerio): mettl16 (Q6DC64)
- Dictyostelium discoideum (Social amoeba): DDB_G0275203 (Q554C9)
- Drosophila melanogaster (Fruit fly): CG7544 (Q7K3B9)
- Drosophila pseudoobscura pseudoobscura (Fruit fly): GA20428 (Q290Z2)
- Gallus gallus (Chicken): METTL16 (Q5ZIA0)
- Homo sapiens (Human): METTL16 (Q86W50)
- Mus musculus (Mouse): Mettl16 (Q9CQG2)
- Schizosaccharomyces pombe (strain 972 / ATCC 24843) (Fission yeast): SPAC27D7.08c (O42662)
- Xenopus laevis (African clawed frog): mettl16 (Q6GR37)
